Relations of Homo sapiens ZCCHC17 in Comparative Toxicogenomics Database, through Pathway Commons
Gene-to-gene relations here were derived automatically, often by joining two papers through a shared chemical. They need not mean that one gene acts on the other.

ZCCHC17 has its expression controlled by INS [PMID 28628672]; NOG [PMID 27188386]; PPARA [PMID 19710929].
ZCCHC17 has its state changed by ABCB1 [PMID 25728017, 28903495]; ALAD [PMID 16341691, 19515364, 20510440, 28903495, 30025905, 30081045]; ALDH2 [PMID 28212632, 28903495]; AQP7 [PMID 11972053, 32406909]; AQP9 [PMID 11972053, 19341753, 32406909]; AS3MT [PMID 28537708, 32406909]; BACH1 [PMID 28903495, 36096218]; CTSL [PMID 23968587, 32406909]; GCLM [PMID 25728017, 28903495]; GSTO1 [PMID 16930657, 32406909]; GSTT1 [PMID 25728017, 28903495]; HECTD4 [PMID 28212632, 28903495]; MT2A [PMID 22005883, 28903495]; MYL2 [PMID 28212632, 28903495]; PNP [PMID 12928150, 19248796, 32406909]; SLC11A2 [PMID 25483413, 28903495]; SLC4A7 [PMID 17687451, 28903495]; SLCO1B1 [PMID 16479312, 32406909]; STIM1 [PMID 24953315, 28903495]; TRPC1 [PMID 24953315, 28903495]; VDR [PMID 19515364, 20692022, 23433214, 28903495].
ZCCHC17 is affected by 2-methylcholine [PMID 21179406]; 3-isobutyl-1-methyl-7H-xanthine [PMID 28628672]; 4,4'-sulfonyldiphenol [PMID 28628672]; CGP 52608 [PMID 28238834]; FR900359 [PMID 37730182]; arsenite(3-) [PMID 32406909]; bisphenol F [PMID 28628672]; cyclosporin A [PMID 25562108]; dexamethasone [PMID 28628672]; diazinon [PMID 22964155]; dicrotophos [PMID 28302478]; dorsomorphin [PMID 27188386]; indometacin [PMID 28628672]; lead(0) [PMID 28903495]; leflunomide [PMID 28988120]; pirinixic acid [PMID 19710929]; ribonucleotide; silicon dioxide [PMID 34973136]; sunitinib [PMID 31533062]; temozolomide [PMID 31758290]; titanium dioxide [PMID 34973136]; trichostatin A [PMID 26272509, 27188386, 28542535]; urethane [PMID 28818685]; valproic acid [PMID 17292431, 25979313, 29154799].
ZCCHC17 is in a complex with G3BP1; RORA.